MNXR171774: reaction in the MetaNetX namespace

Reaction: reduced [NADPH--hemoprotein reductase] + O2 + peregrinol = oxidized [NADPH--hemoprotein reductase] + labd-13Z-ene-9,15,16-triol + H2O
Not balanced or not checked.
Compounds:
- reduced [NADPH--hemoprotein reductase] (MNXM1090405; rheaG:11964)
- O2 (MNXM735438; chebi:15379), O2, charge 0, SMILES O=O
- peregrinol (MNXM747987; chebi:145550), C20H36O2, charge 0, SMILES C/C(=C\CO)CC[C@@]1(O)[C@H](C)CC[C@H]2C(C)(C)CCC[C@@]21C
- oxidized [NADPH--hemoprotein reductase] (MNXM1090406; rheaG:11965)
- labd-13Z-ene-9,15,16-triol (MNXM747988; chebi:145552), C20H36O3, charge 0, SMILES C[C@@H]1CC[C@H]2C(C)(C)CCC[C@]2(C)[C@@]1(O)CC/C(=C/CO)CO
- H2O (WATER; mnx:WATER), H2O, charge 0, SMILES [H]O[H]

The same reaction in each source database:
- Rhea 62192: peregrinol + reduced [NADPH--hemoprotein reductase] + O2 = labd-13Z-ene-9,15,16-triol + oxidized [NADPH--hemoprotein reductase] + H2O + H(+)
